Equation: 4-hydroxybutanoate + ATP + CoA = 4-hydroxybutanoyl-CoA + AMP + diphosphate
Participants:
- 4-hydroxybutanoate [4-hydroxybutyrate]: CHEBI:16724; formula C4H7O3, charge -1; SMILES O=C([O-])CCCO
- ATP [ATP(4−)]: CHEBI:30616; formula C10H12N5O13P3, charge -4; SMILES Nc1ncnc2c1ncn2[C@@H]1O[C@H](COP(=O)([O-])OP(=O)([O-])OP(=O)([O-])[O-])[C@@H](O)[C@H]1O
- CoA [coenzyme A(4−)]: CHEBI:57287; formula C21H32N7O16P3S, charge -4; SMILES CC(C)(COP(=O)([O-])OP(=O)([O-])OC[C@H]1O[C@@H](n2cnc3c(N)ncnc32)[C@H](O)[C@@H]1OP(=O)([O-])[O-])[C@@H](O)C(=O)NCCC(=O)NCCS
- 4-hydroxybutanoyl-CoA [4-hydroxybutyryl-CoA(4−)]: CHEBI:58574; formula C25H38N7O18P3S, charge -4; SMILES CC(C)(COP(=O)([O-])OP(=O)([O-])OC[C@H]1O[C@@H](n2cnc3c(N)ncnc32)[C@H](O)[C@@H]1OP(=O)([O-])[O-])[C@@H](O)C(=O)NCCC(=O)NCCSC(=O)CCCO
- AMP [adenosine 5'-monophosphate(2−)]: CHEBI:456215; formula C10H12N5O7P, charge -2; SMILES Nc1ncnc2c1ncn2[C@@H]1O[C@H](COP(=O)([O-])[O-])[C@@H](O)[C@H]1O
- diphosphate [diphosphate(3−)]: CHEBI:33019; formula HO7P2, charge -3; SMILES O=P([O-])([O-])OP(=O)([O-])O
Reaction SMILES (left to right): O=C([O-])CCCO.NC1=NC=NC2=C1N=CN2[C@@H]1O[C@H](COP(=O)([O-])OP(=O)([O-])OP(=O)([O-])[O-])[C@@H](O)[C@H]1O.CC(C)(COP(=O)([O-])OP(=O)([O-])OC[C@H]1O[C@@H](N2C=NC3=C2N=CN=C3N)[C@H](O)[C@@H]1OP(=O)([O-])[O-])[C@@H](O)C(=O)NCCC(=O)NCCS>>CC(C)(COP(=O)([O-])OP(=O)([O-])OC[C@H]1O[C@@H](N2C=NC3=C2N=CN=C3N)[C@H](O)[C@@H]1OP(=O)([O-])[O-])[C@@H](O)C(=O)NCCC(=O)NCCSC(=O)CCCO.NC1=NC=NC2=C1N=CN2[C@@H]1O[C@H](COP(=O)([O-])[O-])[C@@H](O)[C@H]1O.O=P([O-])([O-])OP(=O)([O-])O
Status: approved, chemically balanced.
Specific form of: a carboxylate + ATP + CoA = an acyl-CoA + AMP + diphosphate (RHEA:24336)

Enzymes curated in Swiss-Prot (2 proteins, 1 organisms):
- Metallosphaera sedula (strain ATCC 51363 / DSM 5348 / JCM 9185 / NBRC 15509 / TH2): Msed_0394 (A4YDR9; experimental; PMID:23258541); Msed_0406 (A4YDT1; experimental; PMID:23258541)

Literature: PMID:21169482, PMID:23258541

Enzyme classification: EC 6.2.1.40, 4-hydroxybutyrate--CoA ligase (AMP-forming)
Cross-references: MetaCyc RXN-9092; KEGG R09279
Rhea entry RHEA:23128.
